GAME9 regulates the biosynthesis of steroidal alkaloids and upstream isoprenoids in the plant mevalonate pathway
GAME9 regulates the biosynthesis of steroidal alkaloids and upstream isoprenoids in the plant mevalonate pathway. Pablo D. Cárdenas, et al. Nat Commun. 2016;7:10654. PMC4756317, F6

Schematic view of the sterol and SGA biosynthetic pathway. Dashed arrows represent multiple biosynthetic reactions whereas solid arrows represent a single step. The graphs next to each gene name show expression levels in wild-type (WT) and four GAME9-Ox independent lines (lines 1:#7, 2:#20, 3:#21 and 4:#22) determined by qRT-PCR. For genes where qRT-PCR data is not presented, it is due to technical reasons and differential expression awaits confirmation. According to RNA-Seq data, expression of HMGR, SQS, TTS1 was similar, and SGT2 was overexpressed in GAME9-Ox lines. Arrows next to each compound represent an increase (red) or decrease (blue) in potato GAME9-Ox lines (see and ). Values represent means±s.e. (n=3). Student's t-test was used to assess whether the transgenic lines significantly differ from wild-type plants: *P value<0.05; **P value<0.01; ***P value<0.001.

Text mining of the figure suggests these Homo sapiens genes: SSR2, WT1, GAL
